Receptor: KCNJ3
Organism: Homo sapiens
Protein name: G protein-activated inward rectifier potassium channel 1

Ligands in cell-cell communication lists:
Sodium: listed by MEBOCOST, MetaLinksDB; metabolite channel; metabolite activation
CE(18:1(11Z)): listed by MetaLinksDB; metabolite inhibition
Ethanol: listed by MetaLinksDB; metabolite inhibition; score 978; metabolite activation
Halothane: listed by MetaLinksDB; metabolite inhibition; score 800